Organism: Homo sapiens
Source: CORUM
Cell line: HEK 293 T-REx cells
Purification: affinity technology
Reference: PMID 25582440

Subunits (3):
- KCMF1 (potassium channel modulatory factor 1): E3 ubiquitin-protein ligase KCMF1
- UBR4 (ubiquitin protein ligase E3 component n-recognin 4): E3 ubiquitin-protein ligase UBR4
- UBE2A (ubiquitin conjugating enzyme E2 A): Ubiquitin-conjugating enzyme E2 A

Complex: RAD6A-KCMF1-UBR4 complex
Synonyms: UBE2A-KCMF1-UBR4 complex
Functions: lysosomal protein catabolic process
Disease: Two different RAD6A point mutants (R7W and R11Q) found inX-linked intellectual disability (XLID) patients specifically losethe interactions with KCMF1 and UBR4.
